L-arginine degradation via AST pathway in Acinetobacter baylyi (strain ATCC 33305 / BD413 / ADP1)

Class: Amino-acid degradation

Sub-pathway: L-glutamate and succinate from L-arginine
Step 2 of 5: N-succinylarginine dihydrolase, gene astB (ACIAD1288), UniProt Q6FCP9, EC 3.5.3.23
  N(2)-succinyl-L-arginine + 2 H2O + 2 H(+) = N(2)-succinyl-L-ornithine + 2 NH4(+) + CO2 [RHEA:19533]
  Evidence for the pathway: by sequence model
Step 4 of 5: N-succinylglutamate 5-semialdehyde dehydrogenase, gene astD (ACIAD1287), UniProt Q6FCQ0, EC 1.2.1.71
  N-succinyl-L-glutamate 5-semialdehyde + NAD(+) + H2O = N-succinyl-L-glutamate + NADH + 2 H(+) [RHEA:10812]
  Function: Catalyzes the NAD-dependent reduction of succinylglutamate semialdehyde into succinylglutamate.
  Evidence for the pathway: by sequence model
Step 5 of 5: Succinylglutamate desuccinylase, gene astE (ACIAD1289), UniProt Q6FCP8, EC 3.5.1.96
  N-succinyl-L-glutamate + H2O = L-glutamate + succinate [RHEA:15169]
  Cofactors: Zn(2+)
  Function: Transforms N(2)-succinylglutamate into succinate and glutamate.
  Evidence for the pathway: by sequence model
